Putative pre-mRNA-splicing factor ATP-dependent RNA helicase DHX32 (gene DHX32, UniProt Q7L7V1, HMDBP11697, locus 10q26.2); also called DEAD/H box 32, DEAD/H helicase-like protein 1, DEAH box protein 32, HuDDX32, DHLP1

Organism: Homo sapiens
EC: 3.6.4.13

Associated metabolites
Adenosine triphosphate; Water; ADP; Phosphate

Gene Ontology
Cellular component: mitochondrion; nucleus
Molecular function: helicase activity; ATP binding